Basic molecular changes underlying EMT
Clinical significance of epithelial-mesenchymal transition. Konrad Steinestel, et al. Clin Transl Med. 2014;3:17-17. PMC4094902, F1

Basic molecular changes underlying EMT. A, Signaling along canonical TGF-β pathway activates EMT-promoting transcription factor (such as Twist, ZEB or Snail) to repress transcription of E-cadherin that initially forms the adherens junction (AJ) complex together with β-catenin. Extinction of E-cadherin from the AJ complex as well as concomitant phosphorylation via activated growth factor receptors lead to cytoplasmic accumulation and nuclear translocation of β-catenin, where it acts as a transcription factor for migration-associated genes. B, Enhanced expression of Vimentin in migrating tumor cells protects phosphorylated MAPK from cytoplasmic phosphatases, thus ensuring signaling activity along the EGFR/MAPK axis. This supports pro-migratory effects on the cytoskeleton (such as Rac-mediated actin polymerization) and secretion of lytic matrix metalloproteinases that cleave the surrounding extracellular matrix to allow for cell migration.

Text mining of the figure suggests these Homo sapiens genes: MAPK3, MAPK12, CDH1, ACTB, MAPK14, ACTG1, ACTG2, MAPK1, MAPK13, ZEB1, MAPK11, CTNNB1, TWIST1, ACTC1, MAPK10, MAPK8, SNAI1, ACTA2, ACTA1, MAPK9
